# guanine nucleotide-binding protein G(I)/G(S)/G(O) subunit gamma-11
KEGG ortholog K04546
Symbol: GNG11

## Pathways
* Ras signaling pathway (map04014)
* Chemokine signaling pathway (map04062)
* Hormone signaling (map04081)
* Neuroactive ligand signaling (map04082)
* PI3K-Akt signaling pathway (map04151)
* Apelin signaling pathway (map04371)
* Circadian entrainment (map04713)
* Retrograde endocannabinoid signaling (map04723)
* Glutamatergic synapse (map04724)
* Cholinergic synapse (map04725)
* Serotonergic synapse (map04726)
* GABAergic synapse (map04727)
* Dopaminergic synapse (map04728)
* map04900 (map04900)
* Relaxin signaling pathway (map04926)
* Morphine addiction (map05032)
* Alcoholism (map05034)
* Human cytomegalovirus infection (map05163)
* Kaposi sarcoma-associated herpesvirus infection (map05167)
* Human immunodeficiency virus 1 infection (map05170)
* Pathways in cancer (map05200)

## Functional classification
* KEGG Orthology (KO) > Brite Hierarchies > Protein families: signaling and cellular processes > GTP-binding proteins
* GTP-binding proteins > Heterotrimeric G-proteins > Gamma Subunits > Gamma [OT]

## Genes in model organisms
* Homo sapiens (human): GNG11
* Mus musculus (house mouse): Gng11
* Rattus norvegicus (rat): Gng11

## References
* Ray K et al. Isolation of cDNA clones encoding eight different human G protein gamma subunits, including three novel forms designated the gamma 4, gamma 10, and gamma 11 subunits. J Biol Chem 270:21765-71 (1995) PMID:7665596
